Hierarchy: Drug Groups (part 10 of 10)
KEGG BRITE hierarchy br08330

Metabolizing enzyme inhibitor:
    D10537 Methylthioninium chloride hydrate
DG01645 CYP2D6 inhibitor
  DG00017 Cimetidine
    D00295 Cimetidine
    D03503 Cimetidine hydrochloride
  DG00018 Ranitidine
    D00422 Ranitidine
    D00673 Ranitidine hydrochloride
    D05699 Ranitidine bismuth citrate
  DG00055 Metoclopramide
    D00726 Metoclopramide
    D02213 Metoclopramide hydrochloride
    D05008 Metoclopramide hydrochloride
  DG01868 Rolapitant
    D10742 Rolapitant
    D08988 Rolapitant hydrochloride
  DG01283 Teneligliptin
    D08616 Teneligliptin
    D09756 Teneligliptin hydrobromide hydrate
    D11968 Teneligliptin hydrobromide
  DG00156 Ticlopidine
    D08594 Ticlopidine
    D01028 Ticlopidine hydrochloride
  DG03079 Berotralstat
    D11673 Berotralstat
    D11674 Berotralstat hydrochloride
  DG00207 Dronedarone
    D02537 Dronedarone
    D03914 Dronedarone hydrochloride
  DG00224 Midodrine
    D08220 Midodrine
    D01307 Midodrine hydrochloride
  DG00247 Ranolazine
    D05700 Ranolazine
    D05701 Ranolazine hydrochloride
  DG00261 Hydralazine
    D08044 Hydralazine
    D01302 Hydralazine hydrochloride
    D04458 Hydralazine polistirex
  DG00328 Mibefradil
    D08217 Mibefradil
    D05024 Mibefradil dihydrochloride
  DG00333 Bepridil
    D07520 Bepridil
    D00631 Bepridil hydrochloride
  DG00375 Terbinafine
    D02375 Terbinafine
    D02219 Terbinafine hydrochloride
  DG00383 Tripelennamine
    D08645 Tripelennamine
    D02091 Tripelennamine hydrochloride
    D06246 Tripelennamine citrate
  DG00387 Clemastine
    D03535 Clemastine
    D00666 Clemastine fumarate
  D09535 Mirabegron
  DG00513 Cinacalcet
    D03504 Cinacalcet
    D03505 Cinacalcet hydrochloride
  D01078 Telithromycin
  D10093 Asunaprevir
  D10756 Elvitegravir, cobicistat, emtricitabine and tenofovir disoproxil
  D10832 Darunavir and cobicistat
  D10753 Atazanavir and cobicistat
  D10755 Elvitegravir, cobicistat, emtricitabine and tenofovir alafenamide
  D11382 Darunavir, cobicistat, emtricitabine and tenofovir alafenamide
  DG01793 Dacomitinib
    D09883 Dacomitinib
    D10514 Dacomitinib
  DG01403 Panobinostat
    D10319 Panobinostat
    D10019 Panobinostat lactate
  D00567 Celecoxib
  D02748 Peginterferon alfa-2b
  D05928 Stiripentol
  DG00867 Chlorpromazine
    D00270 Chlorpromazine
    D00789 Chlorpromazine hydrochloride
    D03274 Chlorpromazine hibenzate
    D04034 Chlorpromazine phenolphthalinate
    D09819 Chlorpromazine tannate
  DG03100 Asenapine
    D11769 Asenapine
    D02995 Asenapine maleate
  DG00942 Fluoxetine
    D00326 Fluoxetine
    D00823 Fluoxetine hydrochloride
  DG00944 Paroxetine
    D02362 Paroxetine
    D02260 Paroxetine hydrochloride hemihydrate
    D05374 Paroxetine hydrochloride
    D05375 Paroxetine mesylate
  DG00946 Fluvoxamine
    D07984 Fluvoxamine
    D00824 Fluvoxamine maleate
  DG00947 Escitalopram
    D07913 Escitalopram
    D02567 Escitalopram oxalate
  D02561 Moclobemide
  DG00962 Duloxetine
    D07880 Duloxetine
    D01179 Duloxetine hydrochloride
  DG01021 Halofantrine
    D08033 Halofantrine
    D02485 Halofantrine hydrochloride
  D08837 Aclidinium bromide
  DG01098 Dexchlorpheniramine
    D07803 Dexchlorpheniramine
    D00668 Dexchlorpheniramine maleate
  D00707 Fomepizole
  D09881 Cobicistat
DG02884 CYP2E1 inhibitor
  D00131 Disulfiram
  D00707 Fomepizole
DG02852 CYP3A/CYP3A4 inhibitor
  DG01522 CYP3A4 inhibitor
    D00282 Clotrimazole
    DG00017 Cimetidine
      D00295 Cimetidine
      D03503 Cimetidine hydrochloride
    D10246 Omeprazole, clarithromycin and amoxicillin
    D08774 Amoxicillin hydrate, clarithromycin and lansoprazole
    D10519 Rabeprazole, amoxicillin and clarithromycin
    D10775 Vonoprazan, amoxicillin and clarithromycin
    DG00066 Aprepitant
      D02968 Aprepitant
      D10895 Fosaprepitant
      D06597 Fosaprepitant dimeglumine
    D09394 Fidaxomicin
    DG01283 Teneligliptin
      D08616 Teneligliptin
      D09756 Teneligliptin hydrobromide hydrate
      D11968 Teneligliptin hydrobromide
    DG03079 Berotralstat
      D11673 Berotralstat
      D11674 Berotralstat hydrochloride
    DG00329 Verapamil
      D02356 Verapamil
      D00619 Verapamil hydrochloride
    D00351 Ketoconazole
    DG00371 Fluconazole
      D00322 Fluconazole
      D01429 Fosfluconazole
    D01980 Luliconazole
    DG00452 Bromocriptine
      D03165 Bromocriptine
      D00780 Bromocriptine mesylate
    DG00461 Ethinylestradiol
      D00554 Ethinyl estradiol
      D07928 Ethinylestradiol propanesulfonate
    DG01903 Midecamycin
      D01339 Midecamycin
      D01636 Midecamycin acetate
    DG00604 Josamycin
      D01235 Josamycin
      D05351 Josamycin propionate
    D01322 Troleandomycin
    DG00605 Clarithromycin
      D00276 Clarithromycin
      D07710 Clarithromycin lactobionate
    D00854 Quinupristin and dalfopristin
    D00350 Itraconazole
    D02555 Posaconazole
    DG00654 Indinavir
      C07051 Indinavir
      D03833 Indinavir
      D00897 Indinavir sulfate
      D02861 Indinavir sulfate ethanolate
    DG00655 Nelfinavir
      D08259 Nelfinavir
      D00899 Nelfinavir mesylate
    DG00656 Fosamprenavir
      D02497 Fosamprenavir
      D02867 Fosamprenavir calcium hydrate
      D03835 Fosamprenavir calcium
      D03837 Fosamprenavir sodium
    DG00657 Atazanavir
      D07471 Atazanavir
      D01276 Atazanavir sulfate
    DG00659 Darunavir
      D03656 Darunavir
      D06478 Darunavir ethanolate
      D12637 Darunavir hydrate
      D12752 Darunavir propylene glycolate
    D09012 Telaprevir
    D10582 Dasabuvir, ombitasvir, paritaprevir and ritonavir
    D10745 Ombitasvir, paritaprevir and ritonavir
    D00753 Sirolimus
    D00961 Bicalutamide
    D00960 Anastrozole
    D00184 Cyclosporine
    D05928 Stiripentol
    D04641 Istradefylline
    DG00946 Fluvoxamine
      D07984 Fluvoxamine
      D00824 Fluvoxamine maleate
    D08837 Aclidinium bromide
    D00707 Fomepizole
    D09799 Carotegrast methyl
  DG00004 Miconazole
    D00416 Miconazole
    D00882 Miconazole nitrate
  DG00018 Ranitidine
    D00422 Ranitidine
    D00673 Ranitidine hydrochloride
    D05699 Ranitidine bismuth citrate
  D04768 Lonafarnib
  D09017 Ticagrelor
  DG01419 Fostamatinib
    D09347 Fostamatinib
    D09348 Fostamatinib disodium
  DG00207 Dronedarone
    D02537 Dronedarone
    D03914 Dronedarone hydrochloride
  DG00276 Conivaptan
    D07748 Conivaptan
    D01236 Conivaptan hydrochloride
  DG00328 Mibefradil
    D08217 Mibefradil
    D05024 Mibefradil dihydrochloride
  DG02844 Ravuconazole
    D02556 Ravuconazole (prop.INN)
    D10762 Fosravuconazole L-lysine ethanolate
  DG00436 Erythromycin
    D00140 Erythromycin
    D00851 Erythromycin estolate
    D01361 Erythromycin ethylsuccinate
    D02009 Erythromycin lactobionate
    D02184 Erythromycin stearate
    D02523 Erythromycin acistrate
    D02524 Erythromycin gluceptate
    D02525 Erythromycin propionate
    D03098 Berythromycin
    D04054 Erythromycin salnacedin
    D07909 Erythromycin thiocyanate
    D07910 Erythromycin stinoprate
  D00585 Mifepristone
  D12586 Mifepristone and misoprostol
  D01078 Telithromycin
  DG00620 Norfloxacin
    D00210 Norfloxacin
    D08287 Norfloxacin nicotinate
  D00578 Voriconazole
  D00427 Ritonavir
  D00894 Amprenavir
  DG03269 Ensitrelvir
    D12619 Ensitrelvir
    D12353 Ensitrelvir fumarate
  D12269 Nirmatrelvir and ritonavir
  DG00662 Delavirdine
    D07782 Delavirdine
    D00895 Delavirdine mesylate
  D08876 Boceprevir
  DG01246 Simeprevir
    D10081 Simeprevir
    D10469 Simeprevir sodium
  DG01669 Daclatasvir
    D10065 Daclatasvir
    D10105 Daclatasvir dihydrochloride
  DG03051 Grazoprevir
    D11565 Grazoprevir
    D10639 Grazoprevir
  D10756 Elvitegravir, cobicistat, emtricitabine and tenofovir disoproxil
  D02498 Lopinavir and ritonavir
  D10832 Darunavir and cobicistat
  D10753 Atazanavir and cobicistat
  D10755 Elvitegravir, cobicistat, emtricitabine and tenofovir alafenamide
  D11382 Darunavir, cobicistat, emtricitabine and tenofovir alafenamide
  D10801 Letermovir
  D09731 Crizotinib
  D10551 Ceritinib
  D12050 Pirtobrutinib
  D10926 Entrectinib
  D11371 Capivasertib
  DG03109 Belumosudil
    D11815 Belumosudil
    D11816 Belumosudil mesylate
  D11970 Ritlecitinib tosylate
  DG00942 Fluoxetine
    D00326 Fluoxetine
    D00823 Fluoxetine hydrochloride
  D09881 Cobicistat
  DG01840 Isavuconazonium
    D10644 Isavuconazonium
    D10643 Isavuconazonium sulfate
  D11920 Pimitespib
  D01425 Lopinavir
  D05152 Netupitant
DG01915 CYP3A5 inhibitor
  D09012 Telaprevir
  D04641 Istradefylline
  D08837 Aclidinium bromide
DG02952 AOX1 inhibitor
  D09537 Favipiravir
DG02951 FMO inhibitor
  DG01283 Teneligliptin
    D08616 Teneligliptin
    D09756 Teneligliptin hydrobromide hydrate
    D11968 Teneligliptin hydrobromide
DG02887 UGT1A1 inhibitor
  DG00657 Atazanavir
    D07471 Atazanavir
    D01276 Atazanavir sulfate
  DG01669 Daclatasvir
    D10065 Daclatasvir
    D10105 Daclatasvir dihydrochloride
  D10582 Dasabuvir, ombitasvir, paritaprevir and ritonavir
  D10753 Atazanavir and cobicistat
DG03251 UGT inhibitor
  DG01840 Isavuconazonium
    D10644 Isavuconazonium
    D10643 Isavuconazonium sulfate

Metabolizing enzyme inducer:
DG01637 CYP1A2 inducer
  D03230 Insulin human
  D04477 Insulin lispro
  D04475 Insulin aspart
  D04540 Insulin glulisine
  D03250 Insulin glargine
  D04539 Insulin detemir
  DG00208 Moracizine
    D05077 Moricizine
    D02087 Moricizine hydrochloride
  D00427 Ritonavir
  DG00845 Phenobarbital
    D00506 Phenobarbital
    D00701 Phenobarbital sodium
    D08356 Phenobarbital diethylamine
  D01832 Modafinil
  DG00994 Nicotine
    D03365 Nicotine
    D05156 Nicotine bitartrate
    D05157 Nicotine polacrilex
  D04547 Insulin, isophane
  D08080 Insulin injection, biphasic isophane
  D04549 Insulin zinc, extended
  D04550 Insulin zinc, prompt
  D04551 Insulin zinc
DG02891 CYP2B6 inducer
  D00896 Efavirenz
  D11521 Lamivudine, nevirapine and zidovudine
  D10564 Amenamevir
  DG00845 Phenobarbital
    D00506 Phenobarbital
    D00701 Phenobarbital sodium
    D08356 Phenobarbital diethylamine
  DG00846 Phenytoin
    D00512 Phenytoin
    D02103 Phenytoin sodium
  DG00847 Fosphenytoin
    D07993 Fosphenytoin
    D02096 Fosphenytoin sodium
    D07595 Fosphenytoin sodium hydrate
  D07583 Phenytoin and phenobarbital
  D01832 Modafinil
  DG00999 Methadone
    D08195 Methadone
    D02102 Methadone hydrochloride
  DG01840 Isavuconazonium
    D10644 Isavuconazonium
    D10643 Isavuconazonium sulfate
  DG03302 Risovalisib
    D12836 Risovalisib
    D12837 Risovalisib mesilate hydrate
DG01640 CYP2C8 inducer
  D00879 Rifapentine
  DG03302 Risovalisib
    D12836 Risovalisib
    D12837 Risovalisib mesilate hydrate
DG02886 CYP2C9 inducer
  DG00066 Aprepitant
    D02968 Aprepitant
    D10895 Fosaprepitant
    D06597 Fosaprepitant dimeglumine
  DG00266 Bosentan
    D07538 Bosentan
    D01227 Bosentan
  D00879 Rifapentine
  D00427 Ritonavir
  D10801 Letermovir
  DG00721 Dabrafenib
    D10064 Dabrafenib
    D10104 Dabrafenib mesylate
  D11040 Apalutamide
  DG00845 Phenobarbital
    D00506 Phenobarbital
    D00701 Phenobarbital sodium
    D08356 Phenobarbital diethylamine
  DG03302 Risovalisib
    D12836 Risovalisib
    D12837 Risovalisib mesilate hydrate
DG02885 CYP2C19 inducer
  D00427 Ritonavir
  D10801 Letermovir
  D11040 Apalutamide
  DG03302 Risovalisib
    D12836 Risovalisib
    D12837 Risovalisib mesilate hydrate
DG01938 CYP2D6 inducer
  D10003 Hemin
DG02853 CYP3A/CYP3A4 inducer
  DG01635 CYP3A4 inducer
    DG00011 Dexamethasone
      D00292 Dexamethasone
      D00975 Dexamethasone sodium phosphate
      D01510 Dexamethasone metasulfobenzoate sodium
      D01615 Dexamethasone palmitate
      D01632 Dexamethasone dipropionate
      D01948 Dexamethasone valerate
      D02174 Dexamethasone acetate
      D02591 Dexamethasone acefurate
      D02592 Dexamethasone beloxil
      D07073 Dexamethasone cipecilate
      D07796 Dexamethasone 21-acetate
      D07797 Dexamethasone isonicotinate
      D07798 Dexamethasone sodium hemisulfate
      D07799 Dexamethasone 21-tebutate
      D07800 Dexamethasone 21-valerate
      D07801 Dexamethasone phenylpropionate
      D07802 Dexamethasone phosphate
    DG00066 Aprepitant
      D02968 Aprepitant
      D10895 Fosaprepitant
      D06597 Fosaprepitant dimeglumine
    D11208 Elafibranor
    D02554 Rifaximin
    D10003 Hemin
    DG00266 Bosentan
      D07538 Bosentan
      D01227 Bosentan
    DG00639 Rifampicin
      D00211 Rifampin
      D08479 Rifampicin sodium
    D00879 Rifapentine
    D00896 Efavirenz
    D04112 Etravirine
    D10093 Asunaprevir
    D10882 Daclatasvir, asunaprevir and beclabuvir
    D09996 Vemurafenib
    DG00721 Dabrafenib
      D10064 Dabrafenib
      D10104 Dabrafenib mesylate
    D11040 Apalutamide
    DG03207 Iptacopan
      D12251 Iptacopan
      D12252 Iptacopan hydrochloride
    DG00847 Fosphenytoin
      D07993 Fosphenytoin
      D02096 Fosphenytoin sodium
      D07595 Fosphenytoin sodium hydrate
    D00252 Carbamazepine
    DG00848 Eslicarbazepine
      D09215 Eslicarbazepine
      D09612 Eslicarbazepine acetate
    D01832 Modafinil
    DG00999 Methadone
      D08195 Methadone
      D02102 Methadone hydrochloride
    D03669 Deferasirox
  D11858 Omeprazole magnesium, amoxicillin and rifabutin
  D00395 Troglitazone
  D10127 Glycerol phenylbutyrate
  D00424 Rifabutin
  D00894 Amprenavir
  D11521 Lamivudine, nevirapine and zidovudine
  D10564 Amenamevir
  D11012 Lorlatinib
  D03106 Bexarotene
  D11954 Belzutifan
  DG00845 Phenobarbital
    D00506 Phenobarbital
    D00701 Phenobarbital sodium
    D08356 Phenobarbital diethylamine
  DG00846 Phenytoin
    D00512 Phenytoin
    D02103 Phenytoin sodium
  D07583 Phenytoin and phenobarbital
  D00533 Oxcarbazepine
  DG00916 Amobarbital
    D00555 Amobarbital
    D02252 Amobarbital sodium
  D04307 Proxyphylline, ephedrine hydrochloride and phenobarbital
  DG03302 Risovalisib
    D12836 Risovalisib
    D12837 Risovalisib mesilate hydrate
  D04059 Mepenzolate bromide and phenobarbital
DG03195 UGT inducer
  DG00639 Rifampicin
    D00211 Rifampin
    D08479 Rifampicin sodium

Transporter substrate:
DG01665 ABCB1 substrate
  DG03339 Odevixibat
    D11716 Odevixibat
    D13092 Odevixibat hydrate
  D02554 Rifaximin
  DG00092 Loperamide
    D08144 Loperamide
    D00729 Loperamide hydrochloride
    D07113 Loperamide oxide
  D10264 Linagliptin and metformin hydrochloride
  D10588 Empagliflozin and linagliptin
  D09592 Canagliflozin
  D10459 Empagliflozin
  DG00148 Eliglustat
    D09893 Eliglustat
    D09894 Eliglustat tartrate
  D04768 Lonafarnib
  D09017 Ticagrelor
  DG00164 Dabigatran
    D09707 Dabigatran
    D07144 Dabigatran etexilate
    D07082 Dabigatran etexilate mesylate
  D07086 Rivaroxaban
  D03213 Apixaban
  DG01398 Edoxaban
    D09710 Edoxaban
    D09546 Edoxaban tosilate hydrate
    D11568 Edoxaban tosylate
  DG03079 Berotralstat
    D11673 Berotralstat
    D11674 Berotralstat hydrochloride
  D00297 Digitoxin
  D00298 Digoxin
  DG00191 Metildigoxin
    D09847 Metildigoxin
    D02587 Metildigoxin
  DG00247 Ranolazine
    D05700 Ranolazine
    D05701 Ranolazine hydrochloride
  D09572 Riociguat
  D01213 Tolvaptan
  DG00329 Verapamil
    D02356 Verapamil
    D00619 Verapamil hydrochloride
  DG01544 Olmesartan
    D05246 Olmesartan
    D01204 Olmesartan medoxomil
  DG00352 Aliskiren
    D03208 Aliskiren
    D06412 Aliskiren fumarate
  DG00355 Atorvastatin
    D07474 Atorvastatin
    D00887 Atorvastatin calcium anhydorous
    D02258 Atorvastatin calcium
    D11095 Atorvastatin calcium propylene glycol solvate
  D01966 Ezetimibe
  D00804 Ivermectin
  D10433 Vibegron
  D03671 Deflazacort
  DG00606 Azithromycin
    D07486 Azithromycin
    D02134 Azithromycin hydrate
    D06390 Azithromycin
  D02555 Posaconazole
  DG00653 Saquinavir
    D00429 Saquinavir
    D01160 Saquinavir mesylate
  D10428 Tenofovir alafenamide
  D10605 Tenofovir alafenamide fumarate
  DG01246 Simeprevir
    D10081 Simeprevir
    D10469 Simeprevir sodium
  D10093 Asunaprevir
  DG01669 Daclatasvir
    D10065 Daclatasvir
    D10105 Daclatasvir dihydrochloride
  D10366 Sofosbuvir
  D10625 Elbasvir
  DG03051 Grazoprevir
    D11565 Grazoprevir
    D10639 Grazoprevir
  D10578 Ledipasvir and sofosbuvir
  D10582 Dasabuvir, ombitasvir, paritaprevir and ritonavir
  D10745 Ombitasvir, paritaprevir and ritonavir
  D10827 Sofosbuvir and velpatasvir
  D11014 Glecaprevir and pibrentasvir
  D10882 Daclatasvir, asunaprevir and beclabuvir
  D10835 Emtricitabine and tenofovir alafenamide
  D10755 Elvitegravir, cobicistat, emtricitabine and tenofovir alafenamide
  D10836 Emtricitabine, rilpivirine and tenofovir alafenamide
  D11382 Darunavir, cobicistat, emtricitabine and tenofovir alafenamide
  DG03165 Lenacapavir
    D12161 Lenacapavir
    D12162 Lenacapavir sodium
  DG00725 Topotecan
    D08618 Topotecan
    D02168 Topotecan hydrochloride
  DG00716 Nilotinib
    D08953 Nilotinib
    D06413 Nilotinib hydrochloride hydrate
    D12444 Nilotinib hydrochloride dihydrate
    D12854 Nilotinib laurylsulfate
    D13008 Nilotinib D-tartrate
    D13308 Nilotinib butanedisulfonate
  DG00717 Afatinib
    D09724 Afatinib
    D09733 Afatinib dimaleate
  D02714 Everolimus
  D00753 Sirolimus
  DG00715 Lapatinib
    D08108 Lapatinib
    D04024 Lapatinib ditosylate
  D10927 Erdafitinib
  DG00720 Regorafenib
    D10138 Regorafenib
    D10137 Regorafenib hydrate
  DG01362 Lenvatinib
    D09919 Lenvatinib
    D09920 Lenvatinib mesylate
  DG01374 Nintedanib
    D10481 Nintedanib
    D10396 Nintedanib esylate
  DG01948 Gilteritinib
    D10709 Gilteritinib
    D10800 Gilteritinib fumarate
  DG03020 Tazemetostat
    D11444 Tazemetostat
    D11485 Tazemetostat hydrobromide
  D10888 Relugolix
  D10308 Baricitinib
  D00570 Colchicine
  D10915 Cannabidiol
  DG00943 Citalopram
    D07704 Citalopram
    D00822 Citalopram hydrobromide
    D07705 Citalopram hydrochloride
  DG00999 Methadone
    D08195 Methadone
    D02102 Methadone hydrochloride
  DG01019 Quinine
    D08460 Quinine
    D01663 Quinine ethylcarbonate
    D02261 Quinine hydrochloride hydrate
    D02262 Quinine sulfate
    D05681 Quinine ascorbate
    D08461 Quinine dihydrochloride
  DG01057 Indacaterol
    D09318 Indacaterol
    D09319 Indacaterol maleate
    D11009 Indacaterol acetate
  D10505 Glycopyrronium bromide and indacaterol maleate
  DG01107 Cetirizine
    D07662 Cetirizine
    D00664 Cetirizine hydrochloride
  D10897 Teneligliptin and canagliflozin
  DG01860 Temsavir
    D10734 Temsavir
    D10707 Fostemsavir
    D10708 Fostemsavir tromethamine
DG02861 ABCC2 substrate
  D00400 Valsartan
  DG01544 Olmesartan
    D05246 Olmesartan
    D01204 Olmesartan medoxomil
  DG00353 Pravastatin
    D08410 Pravastatin
    D00893 Pravastatin sodium
  DG00701 Mitoxantrone
    D08224 Mitoxantrone
    D02166 Mitoxantrone hydrochloride
DG02920 ABCC4 substrate
  DG00272 Furosemide
    D00331 Furosemide
    D07999 Sodium furosemide
    D08001 Furosemide diolamine
  DG00725 Topotecan
    D08618 Topotecan
    D02168 Topotecan hydrochloride
DG01913 ABCG2 substrate
  D00448 Sulfasalazine
  D10588 Empagliflozin and linagliptin
  D10459 Empagliflozin
  D07086 Rivaroxaban
  D03213 Apixaban
  D10593 Roxadustat
  DG03079 Berotralstat
    D11673 Berotralstat
    D11674 Berotralstat hydrochloride
  D09572 Riociguat
  DG01544 Olmesartan
    D05246 Olmesartan
    D01204 Olmesartan medoxomil
  D00434 Simvastatin
  DG00355 Atorvastatin
    D07474 Atorvastatin
    D00887 Atorvastatin calcium anhydorous
    D02258 Atorvastatin calcium
    D11095 Atorvastatin calcium propylene glycol solvate
  DG00357 Rosuvastatin
    D08492 Rosuvastatin
    D01915 Rosuvastatin calcium
  D10428 Tenofovir alafenamide
  D10605 Tenofovir alafenamide fumarate
  D10366 Sofosbuvir
  D10578 Ledipasvir and sofosbuvir
  D10582 Dasabuvir, ombitasvir, paritaprevir and ritonavir
  D10745 Ombitasvir, paritaprevir and ritonavir
  D10827 Sofosbuvir and velpatasvir
  D11014 Glecaprevir and pibrentasvir
  D10882 Daclatasvir, asunaprevir and beclabuvir
  DG00725 Topotecan
    D08618 Topotecan
    D02168 Topotecan hydrochloride
  DG00701 Mitoxantrone
    D08224 Mitoxantrone
    D02166 Mitoxantrone hydrochloride
  DG00715 Lapatinib
    D08108 Lapatinib
    D04024 Lapatinib ditosylate
  DG00720 Regorafenib
    D10138 Regorafenib
    D10137 Regorafenib hydrate
  D10308 Baricitinib
  DG01860 Temsavir
    D10734 Temsavir
    D10707 Fostemsavir
    D10708 Fostemsavir tromethamine
  D11520 Ezetimibe and rosuvastatin
DG02858 SLC22A1 substrate
  DG00193 Procainamide
    D08421 Procainamide
    D00477 Procainamide hydrochloride
  DG00406 Aciclovir
    D00222 Acyclovir
    D02764 Acyclovir sodium
  D01790 Oxaliplatin
DG02854 SLC22A2 substrate
  DG00018 Ranitidine
    D00422 Ranitidine
    D00673 Ranitidine hydrochloride
    D05699 Ranitidine bismuth citrate
  D00318 Famotidine
  DG00193 Procainamide
    D08421 Procainamide
    D00477 Procainamide hydrochloride
  DG00213 Dopamine
    D07870 Dopamine
    D00633 Dopamine hydrochloride
  D00513 Pindolol
  D11521 Lamivudine, nevirapine and zidovudine
  D10755 Elvitegravir, cobicistat, emtricitabine and tenofovir alafenamide
  D00275 Cisplatin
  D01790 Oxaliplatin
  DG00860 Amantadine
    D07441 Amantadine
    D00777 Amantadine hydrochloride
  DG00986 Memantine
    D08174 Memantine
    D04905 Memantine hydrochloride
  DG01107 Cetirizine
    D07662 Cetirizine
    D00664 Cetirizine hydrochloride
DG02859 SLC22A6 substrate
  D10593 Roxadustat
  DG00272 Furosemide
    D00331 Furosemide
    D07999 Sodium furosemide
    D08001 Furosemide diolamine
  DG00406 Aciclovir
    D00222 Acyclovir
    D02764 Acyclovir sodium
  D00413 Zidovudine
  D00412 Zalcitabine
  D00353 Lamivudine
  DG01170 Aminohippuric acid
    D06890 Aminohippuric acid
    D01421 Aminohippurate sodium
DG02860 SLC22A8 substrate
  D00318 Famotidine
  D10593 Roxadustat
  DG00272 Furosemide
    D00331 Furosemide
    D07999 Sodium furosemide
    D08001 Furosemide diolamine
  D00247 Bumetanide
  DG00406 Aciclovir
    D00222 Acyclovir
    D02764 Acyclovir sodium
  D01053 Penicillin G potassium
  D02336 Benzylpenicillin
  D05408 Penicillin G sodium
  D00923 Ceftizoxime sodium
  D07658 Ceftizoxime
  D00413 Zidovudine
  D01199 Emtricitabine
  D10308 Baricitinib
DG02964 SLC47A1 substrate
  DG00193 Procainamide
    D08421 Procainamide
    D00477 Procainamide hydrochloride
  D11521 Lamivudine, nevirapine and zidovudine
DG03002 SLC47A2 substrate
  DG00193 Procainamide
    D08421 Procainamide
    D00477 Procainamide hydrochloride
  D11521 Lamivudine, nevirapine and zidovudine
  D10308 Baricitinib
DG02857 SLCO1A2 substrate
  D02554 Rifaximin
  DG00624 Levofloxacin
    D08120 Levofloxacin
    D00588 Levofloxacin
  DG01169 Sulfobromophthalein
    D08548 Sulphobromophthalein
    D02210 Sulfobromophthalein sodium
DG02856 SLCO1B1 substrate
  D02554 Rifaximin
  D10593 Roxadustat
  D00400 Valsartan
  D00434 Simvastatin
  DG00353 Pravastatin
    D08410 Pravastatin
    D00893 Pravastatin sodium
  DG00354 Fluvastatin
    D07983 Fluvastatin
    D00892 Fluvastatin sodium
  DG00355 Atorvastatin
    D07474 Atorvastatin
    D00887 Atorvastatin calcium anhydorous
    D02258 Atorvastatin calcium
    D11095 Atorvastatin calcium propylene glycol solvate
  DG00357 Rosuvastatin
    D08492 Rosuvastatin
    D01915 Rosuvastatin calcium
  D10711 Pemafibrate
  D10257 Ezetimibe and simvastatin
  D11472 Remdesivir
  DG01246 Simeprevir
    D10081 Simeprevir
    D10469 Simeprevir sodium
  D10093 Asunaprevir
  DG03051 Grazoprevir
    D11565 Grazoprevir
    D10639 Grazoprevir
  D10582 Dasabuvir, ombitasvir, paritaprevir and ritonavir
  D10745 Ombitasvir, paritaprevir and ritonavir
  D11014 Glecaprevir and pibrentasvir
  D10882 Daclatasvir, asunaprevir and beclabuvir
  D10801 Letermovir
  DG03207 Iptacopan
    D12251 Iptacopan
    D12252 Iptacopan hydrochloride
  DG01169 Sulfobromophthalein
    D08548 Sulphobromophthalein
    D02210 Sulfobromophthalein sodium
  D09799 Carotegrast methyl
  D11520 Ezetimibe and rosuvastatin
  D09987 Vaniprevir
DG02932 SLCO1B3 substrate
  D02554 Rifaximin
  D00400 Valsartan
  DG00355 Atorvastatin
    D07474 Atorvastatin
    D00887 Atorvastatin calcium anhydorous
    D02258 Atorvastatin calcium
    D11095 Atorvastatin calcium propylene glycol solvate
  D10711 Pemafibrate
  D11472 Remdesivir
  D10582 Dasabuvir, ombitasvir, paritaprevir and ritonavir
  D10745 Ombitasvir, paritaprevir and ritonavir
  D11014 Glecaprevir and pibrentasvir
  D10801 Letermovir
  DG03207 Iptacopan
    D12251 Iptacopan
    D12252 Iptacopan hydrochloride
  DG01169 Sulfobromophthalein
    D08548 Sulphobromophthalein
    D02210 Sulfobromophthalein sodium
  D09799 Carotegrast methyl
  D09987 Vaniprevir
DG02933 SLCO2B1 substrate
  DG00353 Pravastatin
    D08410 Pravastatin
    D00893 Pravastatin sodium
  DG01169 Sulfobromophthalein
    D08548 Sulphobromophthalein
    D02210 Sulfobromophthalein sodium
DG03001 CTSA substrate
  D10835 Emtricitabine and tenofovir alafenamide
  D10755 Elvitegravir, cobicistat, emtricitabine and tenofovir alafenamide
  D10836 Emtricitabine, rilpivirine and tenofovir alafenamide
  D11382 Darunavir, cobicistat, emtricitabine and tenofovir alafenamide
DG03065 GST substrate
  D11222 Selinexor

Transporter inhibitor:
DG01622 ABCB1 inhibitor
  D10246 Omeprazole, clarithromycin and amoxicillin
  D08774 Amoxicillin hydrate, clarithromycin and lansoprazole
  D10519 Rabeprazole, amoxicillin and clarithromycin
  D10775 Vonoprazan, amoxicillin and clarithromycin
  DG01924 Elobixibat
    D10796 Elobixibat
    D10795 Elobixibat hydrate
  D02554 Rifaximin
  D09394 Fidaxomicin
  D09592 Canagliflozin
  D04768 Lonafarnib
  D09017 Ticagrelor
  DG01419 Fostamatinib
    D09347 Fostamatinib
    D09348 Fostamatinib disodium
  DG00207 Dronedarone
    D02537 Dronedarone
    D03914 Dronedarone hydrochloride
  D01213 Tolvaptan
  DG00321 Carvedilol
    D00255 Carvedilol
    D03415 Carvedilol phosphate
  DG00329 Verapamil
    D02356 Verapamil
    D00619 Verapamil hydrochloride
  D00351 Ketoconazole
  DG00436 Erythromycin
    D00140 Erythromycin
    D00851 Erythromycin estolate
    D01361 Erythromycin ethylsuccinate
    D02009 Erythromycin lactobionate
    D02184 Erythromycin stearate
    D02523 Erythromycin acistrate
    D02524 Erythromycin gluceptate
    D02525 Erythromycin propionate
    D03098 Berythromycin
    D04054 Erythromycin salnacedin
    D07909 Erythromycin thiocyanate
    D07910 Erythromycin stinoprate
  D09535 Mirabegron
  DG00605 Clarithromycin
    D00276 Clarithromycin
    D07710 Clarithromycin lactobionate
  DG00606 Azithromycin
    D07486 Azithromycin
    D02134 Azithromycin hydrate
    D06390 Azithromycin
  D00350 Itraconazole
  DG03269 Ensitrelvir
    D12619 Ensitrelvir
    D12353 Ensitrelvir fumarate
  D04112 Etravirine
  D09012 Telaprevir
  DG01246 Simeprevir
    D10081 Simeprevir
    D10469 Simeprevir sodium
  D10093 Asunaprevir
  D10625 Elbasvir
  D10745 Ombitasvir, paritaprevir and ritonavir
  D10827 Sofosbuvir and velpatasvir
  D11014 Glecaprevir and pibrentasvir
  D10882 Daclatasvir, asunaprevir and beclabuvir
  D10756 Elvitegravir, cobicistat, emtricitabine and tenofovir disoproxil
  D10832 Darunavir and cobicistat
  D10753 Atazanavir and cobicistat
  D10755 Elvitegravir, cobicistat, emtricitabine and tenofovir alafenamide
  D11382 Darunavir, cobicistat, emtricitabine and tenofovir alafenamide
  D09996 Vemurafenib
  D09731 Crizotinib
  D12050 Pirtobrutinib
  D10927 Erdafitinib
  D06407 Vandetanib
  DG03109 Belumosudil
    D11815 Belumosudil
    D11816 Belumosudil mesylate
  D00184 Cyclosporine
  D09569 Ezogabine
  D04641 Istradefylline
  D10082 Suvorexant
  DG00942 Fluoxetine
    D00326 Fluoxetine
    D00823 Fluoxetine hydrochloride
  DG01840 Isavuconazonium
    D10644 Isavuconazonium
    D10643 Isavuconazonium sulfate
  D10897 Teneligliptin and canagliflozin
DG02882 ABCB11 inhibitor
  DG00354 Fluvastatin
    D07983 Fluvastatin
    D00892 Fluvastatin sodium
  DG00465 Conjugated estrogen
    D04070 Estrogens, conjugated
    D05987 Synthetic conjugated estrogens, B
DG02867 ABCC2 inhibitor
  D00355 Lansoprazole
  D00197 Reserpine
DG02862 ABCG2 inhibitor
  DG01419 Fostamatinib
    D09347 Fostamatinib
    D09348 Fostamatinib disodium
  D10593 Roxadustat
  DG03269 Ensitrelvir
    D12619 Ensitrelvir
    D12353 Ensitrelvir fumarate
  DG01246 Simeprevir
    D10081 Simeprevir
    D10469 Simeprevir sodium
  D10625 Elbasvir
  DG03051 Grazoprevir
    D11565 Grazoprevir
    D10639 Grazoprevir
  D10582 Dasabuvir, ombitasvir, paritaprevir and ritonavir
  D10745 Ombitasvir, paritaprevir and ritonavir
  D10827 Sofosbuvir and velpatasvir
  D11014 Glecaprevir and pibrentasvir
  D10882 Daclatasvir, asunaprevir and beclabuvir
  D10832 Darunavir and cobicistat
  D10753 Atazanavir and cobicistat
  D11382 Darunavir, cobicistat, emtricitabine and tenofovir alafenamide
  D10801 Letermovir
  D10766 Osimertinib mesylate
  D12050 Pirtobrutinib
  DG03109 Belumosudil
    D11815 Belumosudil
    D11816 Belumosudil mesylate
  DG01860 Temsavir
    D10734 Temsavir
    D10707 Fostemsavir
    D10708 Fostemsavir tromethamine
DG02908 SLC22A1 inhibitor
  D09731 Crizotinib
DG02863 SLC22A2 inhibitor
  DG00018 Ranitidine
    D00422 Ranitidine
    D00673 Ranitidine hydrochloride
    D05699 Ranitidine bismuth citrate
  D00318 Famotidine
  D00285 Co-Trimoxazole
  DG00667 Dolutegravir
    D10066 Dolutegravir
    D10113 Dolutegravir sodium
  D10600 Dolutegravir, abacavir and lamivudine
  D11282 Dolutegravir sodium and rilpivirine hydrochloride
  D09731 Crizotinib
  D10927 Erdafitinib
  D06407 Vandetanib
  D11371 Capivasertib
  DG01107 Cetirizine
    D07662 Cetirizine
    D00664 Cetirizine hydrochloride
  DG01840 Isavuconazonium
    D10644 Isavuconazonium
    D10643 Isavuconazonium sulfate
DG02881 SLC22A3 inhibitor
  D00318 Famotidine
  DG00253 Prazosin
    D08411 Prazosin
    D00609 Prazosin hydrochloride
DG02901 SLC22A6 inhibitor
  D05177 Nitisinone
  D01209 Novobiocin sodium
  D01331 Betamipron
DG02883 SLC22A7 inhibitor
  D00097 Salicylic acid
  DG00753 Ketoprofen
    D00132 Ketoprofen
    D08102 Ketoprofen lysine
    D08103 Ketoprofen sodium
DG02866 SLC22A8 inhibitor
  D05177 Nitisinone
  DG00441 Diclofenac
    D07816 Diclofenac
    D00903 Diclofenac potassium
    D00904 Diclofenac sodium
    D07817 Diclofenac diethylamine
    D07818 Diclofenac epolamine
    D07819 Diclofenac calcium
  D09569 Ezogabine
  D01209 Novobiocin sodium
  D01331 Betamipron
DG02864 SLC47A1 inhibitor
  D04768 Lonafarnib
  DG00667 Dolutegravir
    D10066 Dolutegravir
    D10113 Dolutegravir sodium
  D10600 Dolutegravir, abacavir and lamivudine
  D11282 Dolutegravir sodium and rilpivirine hydrochloride
  D11371 Capivasertib
  DG03020 Tazemetostat
    D11444 Tazemetostat
    D11485 Tazemetostat hydrobromide
  DG01840 Isavuconazonium
    D10644 Isavuconazonium
    D10643 Isavuconazonium sulfate
  D11920 Pimitespib
DG03110 SLC47A2 inhibitor
  D11371 Capivasertib
  DG03020 Tazemetostat
    D11444 Tazemetostat
    D11485 Tazemetostat hydrobromide
  D11920 Pimitespib
DG03008 SLCO1A2 inhibitor
  D02554 Rifaximin
DG02865 SLCO1B1 inhibitor
  D02554 Rifaximin
  D10593 Roxadustat
  D00334 Gemfibrozil
  DG00639 Rifampicin
    D00211 Rifampin
    D08479 Rifampicin sodium
  DG03269 Ensitrelvir
    D12619 Ensitrelvir
    D12353 Ensitrelvir fumarate
  D09012 Telaprevir
  DG01246 Simeprevir
    D10081 Simeprevir
    D10469 Simeprevir sodium
  D10093 Asunaprevir
  D10582 Dasabuvir, ombitasvir, paritaprevir and ritonavir
  D10745 Ombitasvir, paritaprevir and ritonavir
  D10827 Sofosbuvir and velpatasvir
  D11014 Glecaprevir and pibrentasvir
  D10882 Daclatasvir, asunaprevir and beclabuvir
  D10832 Darunavir and cobicistat
  D10753 Atazanavir and cobicistat
  D11382 Darunavir, cobicistat, emtricitabine and tenofovir alafenamide
  D10801 Letermovir
  DG03109 Belumosudil
    D11815 Belumosudil
    D11816 Belumosudil mesylate
  DG01860 Temsavir
    D10734 Temsavir
    D10707 Fostemsavir
    D10708 Fostemsavir tromethamine
DG02907 SLCO1B3 inhibitor
  D02554 Rifaximin
  DG00639 Rifampicin
    D00211 Rifampin
    D08479 Rifampicin sodium
  DG03269 Ensitrelvir
    D12619 Ensitrelvir
    D12353 Ensitrelvir fumarate
  D10093 Asunaprevir
  D10582 Dasabuvir, ombitasvir, paritaprevir and ritonavir
  D10745 Ombitasvir, paritaprevir and ritonavir
  D10827 Sofosbuvir and velpatasvir
  D11014 Glecaprevir and pibrentasvir
  D10882 Daclatasvir, asunaprevir and beclabuvir
  D10832 Darunavir and cobicistat
  D10753 Atazanavir and cobicistat
  D11382 Darunavir, cobicistat, emtricitabine and tenofovir alafenamide
  D10801 Letermovir
  DG01860 Temsavir
    D10734 Temsavir
    D10707 Fostemsavir
    D10708 Fostemsavir tromethamine

Transporter inducer:
DG01893 ABCB1 inducer
  DG00639 Rifampicin
    D00211 Rifampin
    D08479 Rifampicin sodium
  D11012 Lorlatinib
  D11040 Apalutamide
  DG00846 Phenytoin
    D00512 Phenytoin
    D02103 Phenytoin sodium
  DG00847 Fosphenytoin
    D07993 Fosphenytoin
    D02096 Fosphenytoin sodium
    D07595 Fosphenytoin sodium hydrate
  D07583 Phenytoin and phenobarbital
  D00252 Carbamazepine
DG02910 ABCG2 inducer
  D11040 Apalutamide
DG02911 SLCO1B1 inducer
  D11040 Apalutamide

Unclassified:
DG03375 UGT1A10 substrate
  DG03177 Imlunestrant
    D12216 Imlunestrant
    D12217 Imlunestrant tosylate
